Organism: Homo sapiens
Source: CollecTRI2
Regulator class: DNA-binding transcription factor
Content: signed links from curated resources and from text mining of abstracts (ExTRI2); counts in brackets are statements of an increase or a decrease

Activated targets (3):
- HLA-C (major histocompatibility complex, class I, C): ExTRI2; PMID 10725724
- HLA-DOB (major histocompatibility complex, class II, DO beta): ExTRI2, TRRUST, NTNU Curated; PMID 11258423, 12938212
- RAF1 (Raf-1 proto-oncogene, serine/threonine kinase): ExTRI2; PMID 10329666

Repressed targets (3):
- COL1A2 (collagen type I alpha 2 chain): ExTRI2 (0 up, 2 down); PMID 19465385
- HLA-DPB1 (major histocompatibility complex, class II, DP beta 1): ExTRI2, TRRUST; PMID 11258423, 10725724
- HLA-G (major histocompatibility complex, class I, G): ExTRI2; PMID 10725724

Targets with no sign in the literature, given a positive sign by the database's default rules (15):
- HDAC4 (histone deacetylase 4): ExTRI2; PMID 15964851
- HLA-DMA (major histocompatibility complex, class II, DM alpha): TRRUST; PMID 11258423
- HLA-DMB (major histocompatibility complex, class II, DM beta): TRRUST; PMID 11258423
- HLA-DOA (major histocompatibility complex, class II, DO alpha): TRRUST; PMID 11258423
- HLA-DPA1 (major histocompatibility complex, class II, DP alpha 1): TRRUST; PMID 11258423
- HLA-DQA1 (major histocompatibility complex, class II, DQ alpha 1): TRRUST; PMID 11258423
- HLA-DQA2 (major histocompatibility complex, class II, DQ alpha 2): TRRUST; PMID 11258423
- HLA-DQB1 (major histocompatibility complex, class II, DQ beta 1): TRRUST; PMID 11258423
- HLA-DQB2 (major histocompatibility complex, class II, DQ beta 2): TRRUST; PMID 11258423
- HLA-DRA (major histocompatibility complex, class II, DR alpha): TRRUST; PMID 11258423
- HLA-DRB1 (major histocompatibility complex, class II, DR beta 1): TRRUST; PMID 11258423
- HLA-DRB3 (major histocompatibility complex, class II, DR beta 3): TRRUST; PMID 11258423
- HLA-DRB4 (major histocompatibility complex, class II, DR beta 4): TRRUST; PMID 11258423
- HLA-DRB5 (major histocompatibility complex, class II, DR beta 5): TRRUST; PMID 11258423
- HLA-E (major histocompatibility complex, class I, E): NTNU Curated; PMID 10779326, 11258423, 12618906

Regulator: RFXANK (regulatory factor X associated ankyrin containing protein)
